# Androcymbine
KEGG compound C10569

Properties:
* Formula: C21H25NO5
* Exact mass: 371.1733
* Mol weight: 371.43

Cross-references:
* CAS: 2115-98-2
* PubChem: 12752
* ChEBI: 2708
* KNApSAcK: C00002314
* J-GLOBAL: J14.367G
